Relations of Homo sapiens SRI in PhosphoSitePlus, through Pathway Commons

SRI has its phosphorylation controlled by PLK1 [PMID 24427308].